Reaction: (6E)-8-hydroxylinalool (MNXM1963) + [Reduced NADPH---hemoprotein reductase] (MNXM728239) + O2 (MNXM735438) = (6E)-8-oxolinalool (MNXM3401) + [Oxidized NADPH---hemoprotein reductase] (MNXM729103) + 2 H2O (WATER)
Not balanced or not checked.
Compounds:
- (6E)-8-hydroxylinalool (MNXM1963; chebi:15662), C10H18O2, charge 0, SMILES C=CC(C)(O)CC/C=C(\C)CO
- [Reduced NADPH---hemoprotein reductase] (MNXM728239; keggC:C03024)
- O2 (MNXM735438; chebi:15379), O2, charge 0, SMILES O=O
- (6E)-8-oxolinalool (MNXM3401; chebi:64259), C10H16O2, charge 0, SMILES C=CC(C)(O)CC/C=C(\C)C=O
- [Oxidized NADPH---hemoprotein reductase] (MNXM729103; keggC:C03161)
- H2O (WATER; mnx:WATER), H2O, charge 0, SMILES [H]O[H]

The same reaction in each source database:
- KEGG: (6E)-8-Hydroxylinalool + [Reduced NADPH---hemoprotein reductase] + Oxygen <=> (6E)-8-Oxolinalool + [Oxidized NADPH---hemoprotein reductase] + 2 H2O

Names: 8-hydroxylinalool,[reduced NADPH---hemoprotein reductase]:oxygen 8-oxidoreductase; linalool 8-monooxygenase
EC numbers: 1.14.14.84 (linalool 8-monooxygenase)
Source identifiers: KEGG R09924
MetaNetX MNXR150684
